EC 3.2.1.54: cyclomaltodextrinase (BRENDA) (part 3 of 4)
Reaction: Cyclomaltodextrin + H2O = linear maltodextrin

Lee, H.S.; Kim, J.S.; Shim, K.; Kim, J.W.; Inouye, K.; Oneda, H.; Kim, Y.W.; Cheong, K.A.; Cha, H.; Woo, E.J.; Auh, J.H.; Lee, S.J.; Kim, J.W.; Park, K.H. Dissociation/association properties of a dodecameric cyclomaltodextrinase. Effects of pH and salt concentration on the oligomeric state (2006), FEBS J., 273, 109-121.
Organisms: Bacillus sp. (in: Bacteria), Bacillus sp. (in: Bacteria) I-5
Protein: I-5 [Bacillus sp. (in: Bacteria), Bacillus sp. (in: Bacteria) I-5]
Substrates and products: beta-cyclodextrin + H2O -> ? [Bacillus sp. (in: Bacteria), Bacillus sp. (in: Bacteria) I-5]
KM: 0.454 mM for beta-cyclodextrin (pH 7.0) [Bacillus sp. (in: Bacteria)]; 0.889 mM for beta-cyclodextrin (pH 6.0) [Bacillus sp. (in: Bacteria)]
kcat: 3 s-1 for beta-cyclodextrin (pH 7.0) [Bacillus sp. (in: Bacteria)]; 8.5 s-1 for beta-cyclodextrin (pH 6.0) [Bacillus sp. (in: Bacteria)]; 78.2 s-1 for beta-cyclodextrin (pH 7.0) [Bacillus sp. (in: Bacteria)]
Variants: H49V/H539V (the mutant enzyme dissociates into dimers faster than the wild-type enzyme at both pH 6.0 and 7.0) [Bacillus sp. (in: Bacteria)]; H49V/H89V/H539V (the mutant enzyme dissociates into dimers faster than the wild-type enzyme at both pH 6.0 and 7.0) [Bacillus sp. (in: Bacteria)]
Subunits: dodecamer (exists exclusively as dodecamer at pH 7.0, forming an assembly of six 3D domain-swapped dimeric subunit. At pH 5.0-6.0 the enzyme is present as a dimer. Above pH 6.5 the dodecameric form is predominant. No dissociation of the dodecamer at pH 7.0 and above. Dissociation of wild-type CDase I-5 proceeds very fast at pH 7.0 in presence of 0.2-1.0 M of KCl. The mutant enzyme H49V/H89V/H539V dissociates into dimers faster than the wild-type enzyme at both pH 6.0 and 7.0) [Bacillus sp. (in: Bacteria)]
Names used: CDase I-5 [Bacillus sp. (in: Bacteria)]

Auh, J.H.; Chae, H.Y.; Kim, Y.R.; Shim, K.H.; Yoo, S.H.; Park, K.H. Modification of rice starch by selective degradation of amylose using alkalophilic Bacillus cyclomaltodextrinase (2006), J. Agric. Food Chem., 54, 2314-2319.
Organisms: Bacillus sp. (in: Bacteria)
Substrates and products: amylopectin + H2O -> ?; amylose + H2O -> maltose + glucose (CDase I-5 shows high preference towards amylose; product: major hydrolysis products); cyclomaltoheptaose + H2O -> ?
kcat: 0.19 s-1 for amylopectin; 2-8 s-1 for amylose; 3 s-1 for cyclomaltoheptaose; 22.11 s-1 for amylose; 50.36 s-1 for amylopectin; 78.18 s-1 for cyclomaltoheptaose
Subunits: dodecamer (12 * 64000, assembly of six dimers, SDS-PAGE)
Molecular weight: 64000 Da (12 * 64000, assembly of six dimers, SDS-PAGE)
pH optimum: 7.5 (substrate: cyclomaltoheptaose)
pH range: 6.5-8.5 (pH 6.5: about 50% of maximal activity, pH 8.5: about 35% of maximal activity, substrate: cyclomaltoheptaose)
Temperature optimum: 50 °C (substrate: cyclomaltoheptaose)
Temperature range: 30-60 °C (30°C: about 45% of maximal activity, 60°C: about 80% of maximal activity, substrate: cyclomaltoheptaose)
Application: synthesis (CDase I-5 is applied to modify the starch structure to produce low-amylose starch products by incubating rice starch with this enzyme. The amylose content of rice starch decreases from 28.5 to 9% while the amylopectin content remains almost constant with no significant change in side chain length distribution)
Names used: CDase I-5

Kaulpiboon, J.; Pongsawasdi, P. Expression of cyclodextrinase gene from Paenibacillus sp. A11 in Escherichia coli and characterization of the purified cyclodextrinase (2004), J. Biochem. Mol. Biol., 37, 408-415.
Organisms: Paenibacillus sp., Paenibacillus sp. A11
Substrates and products: alpha-cyclodextrin + H2O -> D-glucose + maltose (57% of the activity with beta-cyclodextrin; product: + less amounts of maltotriose and maltotetraose) [Paenibacillus sp.]; beta-cyclodextrin + H2O -> D-glucose + maltose (product: + less amounts of maltotriose and maltotetraose) [Paenibacillus sp.]; gamma-cyclodextrin + H2O -> D-glucose + maltose (72% of the activity with beta-cyclodextrin; product: + less amounts of maltotriose and maltotetraose) [Paenibacillus sp.]; maltoheptaose + H2O -> D-glucose + maltose + ? (43% of the activity with beta-cyclodextrin) [Paenibacillus sp., Paenibacillus sp. A11]; maltohexaose + H2O -> D-glucose + maltose + ? (35% of the activity with beta-cyclodextrin) [Paenibacillus sp., Paenibacillus sp. A11]; maltopentaose + H2O -> D-glucose + maltose + ? (22% of the activity with beta-cyclodextrin) [Paenibacillus sp., Paenibacillus sp. A11]; maltotetraose + H2O -> 2 D-glucose + maltose (14% of the activity with beta-cyclodextrin) [Paenibacillus sp., Paenibacillus sp. A11]; maltotriose + H2O -> maltose + D-glucose (11% of the activity with beta-cyclodextrin) [Paenibacillus sp., Paenibacillus sp. A11]
Activators (+): dithiothreitol (recombinant enzyme) [Paenibacillus sp.]
Inhibitors (-): 1-ethyl-3-(3-dimethylaminopropyl)-carbodiimide (5 mM, complete inhibition) [Paenibacillus sp.]; AgNO3 (10 mM, complete inhibition) [Paenibacillus sp.]; BaCl2 (10 mM, 12% inhibition) [Paenibacillus sp.]; diethyldicarbonate (1 mM, complete inhibition, recombinant enzyme) [Paenibacillus sp.]; HgCl2 (10 mM, complete inhibition) [Paenibacillus sp.]; iodoacetamide (5 mM, 29% inhibition) [Paenibacillus sp.]; MgCl2 (10 mM, 20% inhibition) [Paenibacillus sp.]; N-bromosuccinimide (0.1 mM, 95% inhibition, recombinant enzyme) [Paenibacillus sp.]; Phenylglyoxal (5 mM, 38% inhibition) [Paenibacillus sp.]; ZnCl2 (10 mM, 63% inhibition) [Paenibacillus sp.]
KM: 2.5 mM for beta-cyclodextrin [Paenibacillus sp.]; 2.9 mM for gamma-cyclodextrin [Paenibacillus sp.]; 5 mM for alpha-cyclodextrin [Paenibacillus sp.]
kcat: 25 s-1 for alpha-cyclodextrin [Paenibacillus sp.]; 26.7 s-1 for gamma-cyclodextrin [Paenibacillus sp.]; 36.7 s-1 for beta-cyclodextrin [Paenibacillus sp.]
Localisation: cytoplasm (recombinant enzyme is produced in Escherichia coli primarily in) [Paenibacillus sp.]
Subunits: monomer (1 * 80000, SDS-PAGE) [Paenibacillus sp.]
Molecular weight: 80000 Da (gel filtration) [Paenibacillus sp.]
pH optimum: 7 [Paenibacillus sp.]
Temperature optimum: 40 °C [Paenibacillus sp.]
Cloning: expression by using the pUC 18 vector in Escherichia coli JM 109 [Paenibacillus sp.]
Purification: recombinant [Paenibacillus sp.]

Turner, P.; Labes, A.; Fridjonsson, O.H.; Hreggvidson, G.O.; Schoenheit, P.; Kristjansson, J.K.; Holst, O.; Karlsson, E.N. Two novel cyclodextrin-degrading enzymes isolated from thermophilic bacteria have similar domain structures but differ in oligomeric state and activity profile (2005), J. Biosci. Bioeng., 100, 380-390.
Organisms: Anoxybacillus flavithermus, Laceyella sacchari
Protein: cda13 (Q5BLZ6) [Anoxybacillus flavithermus]
Substrates and products: alpha-cyclodextrin + H2O -> D-glucose + maltose [Laceyella sacchari]; alpha-cyclodextrin + H2O -> D-glucose + maltose (preferred substrate. As compared with the dimer protein, the monomeric enzyme retains only 23% of the specific activity; product: + maltotriose + maltotetraose + maltoheptaose at lower amounts) [Anoxybacillus flavithermus]; amylose + H2O -> ? [Laceyella sacchari, Anoxybacillus flavithermus]; beta-cyclodextrin + H2O -> D-glucose + maltose (product: + maltotriose + maltotetraose + maltoheptaose at lower amounts) [Anoxybacillus flavithermus]; beta-cyclodextrin + H2O -> D-glucose + maltose (preferred substrate) [Laceyella sacchari]; pullulan + H2O -> ? [Laceyella sacchari, Anoxybacillus flavithermus]; soluble starch + H2O -> ? [Laceyella sacchari, Anoxybacillus flavithermus]
KM: 0.28 mM for alpha-cyclodextrin (pH 6.5, 55°C) [Anoxybacillus flavithermus]; 0.32 mM for beta-cyclodextrin (pH 6.5, 55°C) [Anoxybacillus flavithermus]; 5 mM for soluble starch (pH 6, 55°C) [Laceyella sacchari]; 7.9 mM for alpha-cyclodextrin (pH 6, 55°C) [Laceyella sacchari]; 11 mM for soluble starch (pH 6.5, 55°C) [Anoxybacillus flavithermus]; 12 mM for beta-cyclodextrin (pH 6, 55°C) [Laceyella sacchari]
kcat: 2.2 s-1 for beta-cyclodextrin (pH 6, 55°C) [Laceyella sacchari]; 3.6 s-1 for pullulan (pH 6.5, 55°C) [Anoxybacillus flavithermus]; 13.4 s-1 for amylose (pH 6.5, 55°C) [Anoxybacillus flavithermus]; 16.9 s-1 for soluble starch (pH 6.5, 55°C) [Anoxybacillus flavithermus]; 23 s-1 for amylose (pH 6, 55°C) [Laceyella sacchari]; 36.8 s-1 for soluble starch (pH 6, 55°C) [Laceyella sacchari]; 42.6 s-1 for pullulan (pH 6, 55°C) [Laceyella sacchari]; 46.1 s-1 for alpha-cyclodextrin (pH 6, 55°C) [Laceyella sacchari]; 73.7 s-1 for beta-cyclodextrin (pH 6, 55°C) [Laceyella sacchari]; 315 s-1 for beta-cyclodextrin (pH 6.5, 55°C) [Anoxybacillus flavithermus]; 545 s-1 for alpha-cyclodextrin (pH 6.5, 55°C) [Anoxybacillus flavithermus]
Subunits: dimer (2 * 71000, at pH 6.5, the enzyme exiosts mainly as dimer, SDS-PAGE) [Laceyella sacchari, Anoxybacillus flavithermus]
Molecular weight: 71000 Da (2 * 71000, at pH 6.5, the enzyme exiosts mainly as dimer, SDS-PAGE) [Laceyella sacchari, Anoxybacillus flavithermus]; 148000 Da (gel filtration) [Laceyella sacchari, Anoxybacillus flavithermus]
pH optimum: 6 [Laceyella sacchari]; 6.5 [Anoxybacillus flavithermus]
Temperature optimum: 57 °C [Laceyella sacchari]; 57.5 °C [Anoxybacillus flavithermus]
Temperature range: 45-70 °C (45°C: about 50% of maximal activity, 70°C: about 70% of maximal activitry) [Anoxybacillus flavithermus]; 52-60 °C (52°C: about 50% of maximal activity, 60°C: about 30% of maximal activitry) [Laceyella sacchari]
Thermal stability: 57 °C (complete loss of activity after 20 min without calcium, completely stable after 120 min in presence of 1 mM calcium) [Laceyella sacchari]; 60 °C (half-life: 20 min. Thermal inactivation is not significantly affected by addition of calcium) [Anoxybacillus flavithermus]; 60 °C (half-life: 4 min, in absence of calcium. 50% loss of activity after 120 min in presence of 1 mM calcium) [Laceyella sacchari]; 67 °C (complete loss of activity despite presence of calcium) [Laceyella sacchari]
Cloning: expression in Escherichia coli [Laceyella sacchari, Anoxybacillus flavithermus]
Names used: AfCda13 [Anoxybacillus flavithermus]; LsCda13 [Laceyella sacchari]

Turner, P.; Holst, O.; Karlsson, E.N. Optimized expression of soluble cyclomaltodextrinase of thermophilic origin in Escherichia coli by using a soluble fusion-tag and by tuning of inducer concentration (2005), Protein Expr. Purif., 39, 54-60.
Organisms: Anoxybacillus flavithermus
Substrates and products: beta-cyclodextrin + H2O -> ?
Specific activity: 3.5 µmol/min/mg
Cloning: optimized expression in Escherichia coli by using a soluble fusion-tag and by tuning of inducer concentration

Nilsson, C.; Nilsson, F.; Turner, P.; Sixtensson, M.; Nordberg Karlsson, E.; Holst, O.; Cohen, A.; Gorton, L. Characterisation of two novel cyclodextrinases using on-line microdialysis sampling with high-performance anion exchange chromatography (2006), Anal. Bioanal. Chem., 385, 1421-1429.
Organisms: Anoxybacillus flavithermus, Laceyella sacchari
Substrates and products: alpha-cyclodextrin + H2O -> maltose + glucose (product: in an approximate molar ratio of 2 to 1, the intermediate products are analysed using a pulsed amperometric detector for on-line measurements and real-time sampling) [Laceyella sacchari, Anoxybacillus flavithermus]; beta-cyclodextrin + H2O -> maltose + glucose (product: in an approximate molar ratio of 2 to 1) [Laceyella sacchari, Anoxybacillus flavithermus]; cyclomaltodextrin + H2O -> linear maltodextrin [Laceyella sacchari, Anoxybacillus flavithermus]; gamma-cyclodextrin + H2O -> maltose + glucose (product: in an approximate molar ratio of 2 to 1) [Laceyella sacchari, Anoxybacillus flavithermus]
Subunits: dimer [Anoxybacillus flavithermus]; monomer [Laceyella sacchari]
pH optimum: 7 [Laceyella sacchari, Anoxybacillus flavithermus]
Temperature optimum: 55 °C [Laceyella sacchari, Anoxybacillus flavithermus]
Cloning: expression in Escherichia coli [Laceyella sacchari, Anoxybacillus flavithermus]
Purification: of the recombinant protein [Laceyella sacchari, Anoxybacillus flavithermus]
Names used: AfCda13 [Anoxybacillus flavithermus]; CDase [Laceyella sacchari, Anoxybacillus flavithermus]; cyclomaltodextrinase [Laceyella sacchari, Anoxybacillus flavithermus]; LsCda13 [Laceyella sacchari]

Ferrer, M.; Beloqui, A.; Golyshina, O.V.; Plou, F.J.; Neef, A.; Chernikova, T.N.; Fernandez-Arrojo, L.; Ghazi, I.; Ballesteros, A.; Elborough, K.; Timmis, K.N.; Golyshin, P.N. Biochemical and structural features of a novel cyclodextrinase from cow rumen metagenome (2007), Biotechnol. J., 2, 207-213.
Organisms: 
Protein: DNA isolated from Bos taurus rumen fluid []
Substrates and products: amylopectin + H2O -> D-glucose + ? []; amylose + H2O -> D-glucose + ? []; cyclomaltodextrin + H2O -> linear maltodextrin []; cyclomaltoheptaose + H2O -> D-glucose []; cyclomaltohexaose + H2O -> D-glucose []; cyclomaltooctaose + H2O -> D-glucose []; maltooligosaccharides + H2O -> D-glucose + ? []; potato starch + H2O -> D-glucose []; pullulan + H2O -> D-glucose + ? []; soluble starch + H2O -> D-glucose []
Metals and ions: Ca2+ (slightly activating) []; Mn2+ (slightly activating) []
Inhibitors (-): EDTA []
Specific activity: 80 µmol/min/mg (potato starch as substrate, maltose, kejibiose, nigeriose, iso-maltose, iso-maltotriose, trehalose and p-nitrophenyl ?-D-glucopyranoside are not used as substrates) []; 360 µmol/min/mg (amylopectin as substrate) []; 1640 µmol/min/mg (pullulan as substrate) []; 1680 µmol/min/mg (amylose n as substrate) []; 2600 µmol/min/mg (soluble starch as substrate) []; 3960 µmol/min/mg (cyclomaltooctaose as substrate) []; 4680 µmol/min/mg (cyclomaltohexaose as substrate) []; 4920 µmol/min/mg (cyclomaltoheptaose as substrate) []; 5000 µmol/min/mg (maltooligosaccharides as substrate) []
Subunits: tetramer (4*70000) []
Molecular weight: 280000 Da (SDS-PAGE, size exclusion column chromatography) []
pH range: 5.5-9 []
Temperature optimum: 70 °C []
Thermal stability: 60-80 °C (half-life at 60°, 65°, 70° and 80°C is 600, 480, 30 and 12 min, respectively, independent on the pH and the presence of Ca2+) []
Stability: stable in the presence of up to 2% Triton X-100, completely inactivated in the presence of SDS at concentrations higher than 50 mM []
Cloning: expression in Escherichia coli []
Purification: of the recombinant protein []
Names used: CDase []; cyclomaltodextrinase []; RA.04 []

Paul, S.; Singh, C.; Mishra, S.; Chaudhuri, T.K. The 69 kDa Escherichia coli maltodextrin glucosidase does not get encapsulated underneath GroES and folds through trans mechanism during GroEL/GroES-assisted folding (2007), FASEB J., 21, 2874-2885.
Organisms: Escherichia coli
Substrates and products: maltodextrin + H2O -> maltose
Specific activity: 0.0424 µmol/min/mg
Subunits: monomer
Molecular weight: 69000 Da (SDS-PAGE)
Stability: denaturation and unfolding induced with 2 M guanidine hydrochloride pH 7.0 or 25 mM glycine phosphate buffer, pH 2 for 4 h at 25°C, chaperons GroEL, GroES assist in vivo and in vitro folding of the enzyme, a trans folding mechanism for GroEL/GroES-assisted refolding of MalZ is proposed
Cloning: overexpression in Escherichia coli
Purification: by Ni-chelating column HisTrap HP chromatography
Names used: cyclomaltodextrinase; maltodextrin glucosidase (MalZ)

Paul, S.; Punam, S.; Chaudhuri, T.K. Chaperone-assisted refolding of Escherichia coli maltodextrin glucosidase (2007), FEBS J., 274, 6000-6010.
Organisms: Escherichia coli
Substrates and products: maltodextrin + H2O -> maltose
Subunits: monomer
Molecular weight: 69000 Da (SDS-PAGE)
Thermal stability: 42 °C (MalZ loses its native conformation and undergoes aggregation during incubation at 42°C., thermoprotection is achieved by proline, glycerol, dimethylsulfoxide or trimethylamine-N-oxide)
Stability: denaturation and unfolding induced with 20 mM sodium phosphate buffer,; denatured MalZ is enhanced five-fold; pH 7.0, 8 M urea and 20 mM dithiothreitol, glycerol, dimethylsulfoxide, trimethylamine-N-oxide, trehalose and proline act as chemical chaperones in the refolding of the denatured MalZ, GroEL, GroES and ATP-mediated refolding of urea
Organic solvents: urea (chemical chaperones inhibit denaturation induced by chaotropic agents such as urea)
Cloning: overexpression in Escherichia coli
Purification: by Ni-chelating column HisTrap HP chromatography
Application: biotechnology (chemical or molecular operones can be used in refolding of various aggregate-prone proteins of commercial and medical importance after overexpression in Escherichia coli)
Names used: cyclomaltodextrinase; maltodextrin glucosidase (MalZ)

Tang, K.; Utairungsee, T.; Kanokratana, P.; Sriprang, R.; Champreda, V.; Eurwilaichitr, L.; Tanapongpipat, S. Characterization of a novel cyclomaltodextrinase expressed from environmental DNA isolated from Bor Khleung hot spring in Thailand (2006), FEMS Microbiol. Lett., 260, 91-99.
Organisms: unidentified
Protein: Env Cda13A can be classified into the neopullulanase subfamily consisting of neopullulanases, cyclomaltodextrinases and maltogenic amylases
Substrates and products: alpha-cyclodextrin + H2O -> maltose + D-glucose; beta-cyclodextrin + H2O -> maltose + D-glucose (product: in an approximate molar ratio of 2 to 1); cyclomaltodextrin + H2O -> linear maltodextrin; gamma-cyclodextrin + H2O -> maltose + D-glucose (product: in an approximate molar ratio of 2 to 1); maltooligosaccharides + H2O -> D-glucose + ?; pullulan + H2O -> maltotriose + ?; starch + H2O -> D-glucose + ?
Metals and ions: Ca2+ (required for full activity)
KM: 4.4 mM for alpha-cyclodextrin; 6.1 mM for beta-cyclodextrin
Specific activity: 0.1 µmol/min/mg (starch as substrate); 0.3 µmol/min/mg (pullulan as substrate); 3.4 µmol/min/mg (gamma-cyclodextrin as substrate); 14.8 µmol/min/mg (beta-cyclodextrin as substrate); 30.7 µmol/min/mg (alpha-cyclodextrin as substrate)
Subunits: monomer
Molecular weight: 68000 Da (SDS-PAGE, size exclusion chromatography)
pH optimum: 6-7
Temperature optimum: 50-55 °C
Cloning: expression in Escherichia coli and Pichia pastoris
Purification: of the recombinant protein by filtration of the supernatant
Names used: CDase; cyclomaltodextrinase; Env cda13A

Park, K. Function and tertiary- and quaternary-structure of cyclodextrin-hydrolyzing enzymes (CDase), a group of multisubstrate specific enzymes belonging to the alpha -amylase family (2006), J. Appl. Glycosci., 53, 35-44.
Organisms: Bacillus licheniformis, Bacillus sp. I-5, Bacillus thermoalkalophilus, Geobacillus stearothermophilus, Nostoc punctiforme, Pyrococcus furiosus, Thermoplasma volcanium, Thermotoga maritima, Thermus
Substrates and products: alpha-cyclodextrin + H2O -> maltose + D-glucose [Geobacillus stearothermophilus, Pyrococcus furiosus, Bacillus licheniformis, Thermotoga maritima, Thermoplasma volcanium, Nostoc punctiforme, Bacillus thermoalkalophilus, Bacillus sp. I-5, Thermus]; beta-cyclodextrin + H2O -> maltose + D-glucose (product: in an approximate molar ratio of 2 to 1) [Geobacillus stearothermophilus, Pyrococcus furiosus, Bacillus licheniformis, Thermotoga maritima, Thermoplasma volcanium, Nostoc punctiforme, Bacillus thermoalkalophilus, Bacillus sp. I-5, Thermus]; cyclomaltodextrin + H2O -> linear maltodextrin [Geobacillus stearothermophilus, Pyrococcus furiosus, Bacillus licheniformis, Thermotoga maritima, Thermoplasma volcanium, Nostoc punctiforme, Bacillus thermoalkalophilus, Bacillus sp. I-5, Thermus]; gamma-cyclodextrin + H2O -> maltose + D-glucose (product: in an approximate molar ratio of 2 to 1) [Geobacillus stearothermophilus, Pyrococcus furiosus, Bacillus licheniformis, Thermotoga maritima, Thermoplasma volcanium, Nostoc punctiforme, Bacillus thermoalkalophilus, Bacillus sp. I-5, Thermus]; maltooligosaccharides + H2O -> D-glucose + ? [Geobacillus stearothermophilus, Pyrococcus furiosus, Bacillus licheniformis, Thermotoga maritima, Thermoplasma volcanium, Nostoc punctiforme, Bacillus thermoalkalophilus, Bacillus sp. I-5, Thermus]; neopullulanases, cyclomaltodextrinases and maltogenic amylases display similar biochemical properties and share almost the same 3D structures, enzymes should be classified under the same name and enzyme code, cyclodextrins are the most preferred substrates [Bacillus thermoalkalophilus]; pullulan + H2O -> maltotriose + ? [Geobacillus stearothermophilus, Pyrococcus furiosus, Bacillus licheniformis, Thermotoga maritima, Thermoplasma volcanium, Nostoc punctiforme, Bacillus thermoalkalophilus, Bacillus sp. I-5, Thermus]; starch + H2O -> D-glucose + ? [Geobacillus stearothermophilus, Pyrococcus furiosus, Bacillus licheniformis, Thermotoga maritima, Thermoplasma volcanium, Nostoc punctiforme, Bacillus thermoalkalophilus, Bacillus sp. I-5, Thermus]
Subunits: dimer [Geobacillus stearothermophilus, Pyrococcus furiosus, Bacillus licheniformis, Bacillus thermoalkalophilus, Thermus]; dodecamer [Bacillus sp. I-5]; high oligomer [Thermotoga maritima, Thermoplasma volcanium]; trimer [Nostoc punctiforme]
Temperature optimum: 25 °C [Nostoc punctiforme]; 55 °C [Geobacillus stearothermophilus]; 60 °C [Bacillus sp. I-5, Thermus]; 70 °C [Bacillus licheniformis, Bacillus thermoalkalophilus]; 75 °C [Thermoplasma volcanium]; 85 °C [Thermotoga maritima]; 90 °C [Pyrococcus furiosus]
Application: neopullulanases, cyclomaltodextrinases and maltogenic amylases display similar biochemical properties and share almost the same 3D structures, enzymes should be classified under the same name and enzyme code, cyclodextrins are the most preferred substrates [Geobacillus stearothermophilus, Pyrococcus furiosus, Bacillus licheniformis, Thermotoga maritima, Thermoplasma volcanium, Nostoc punctiforme, Bacillus sp. I-5, Thermus]
Names used: CDase [Geobacillus stearothermophilus, Pyrococcus furiosus, Bacillus licheniformis, Thermotoga maritima, Thermoplasma volcanium, Nostoc punctiforme, Bacillus thermoalkalophilus, Bacillus sp. I-5, Thermus]; cyclomaltodextrinase [Geobacillus stearothermophilus, Pyrococcus furiosus, Bacillus licheniformis, Thermotoga maritima, Thermoplasma volcanium, Nostoc punctiforme, Bacillus thermoalkalophilus, Bacillus sp. I-5, Thermus]

Labes, A.; Schoenheit, P. Unusual starch degradation pathway via cyclodextrins in the hyperthermophilic sulfate-reducing archaeon Archaeoglobus fulgidus strain 7324 (2007), J. Bacteriol., 189, 8901-8913.
Organisms: Archaeoglobus fulgidus, Archaeoglobus fulgidus 7324
Substrates and products: alpha-cyclodextrin + H2O -> maltooligosaccharides (product: maltohexaose, maltoheptaose, maltooctaose) [Archaeoglobus fulgidus, Archaeoglobus fulgidus 7324]; beta-cyclodextrin + H2O -> maltooligosaccharides (product: maltohexaose, maltoheptaose, maltooctaose) [Archaeoglobus fulgidus, Archaeoglobus fulgidus 7324]; cyclomaltodextrin + H2O -> linear maltodextrin (no avtivity with activity with starch, pullulan, amylose, amylopectin, or oligosaccharides as substrates) [Archaeoglobus fulgidus, Archaeoglobus fulgidus 7324]; gamma-cyclodextrin + H2O -> maltooligosaccharides (preferred substrate; product: maltohexaose, maltoheptaose, maltooctaose) [Archaeoglobus fulgidus, Archaeoglobus fulgidus 7324]
Metals and ions: Ca2+ (divalent cations required) [Archaeoglobus fulgidus]; Co2+ (divalent cations required) [Archaeoglobus fulgidus]; Cu2+ (inhibitory at 1 mM) [Archaeoglobus fulgidus]; Mg2+ (divalent cations required) [Archaeoglobus fulgidus]; Ni2+ (inhibitory at 1 mM) [Archaeoglobus fulgidus]; Zn2+ (inhibitory at 1 mM) [Archaeoglobus fulgidus]
Inhibitors (-): EDTA (at 20 mM) [Archaeoglobus fulgidus]
KM: 0.02 mM for gamma-cyclodextrin (at 80°C, pH 4.5) [Archaeoglobus fulgidus]; 0.26 mM for alpha-cyclodextrin (at 80°C, pH 4.5) [Archaeoglobus fulgidus]; 0.63 mM for beta-cyclodextrin (at 80°C, pH 4.5) [Archaeoglobus fulgidus]
Specific activity: 0.066 µmol/min/mg (in the crude extract at 80°C) [Archaeoglobus fulgidus]; 36 µmol/min/mg (after purification at 80°C) [Archaeoglobus fulgidus]
Subunits: monomer (1*73000) [Archaeoglobus fulgidus]
Molecular weight: 73000 Da (SDS-PAGE) [Archaeoglobus fulgidus]
pH optimum: 4.5 [Archaeoglobus fulgidus]
pH range: 4-7 [Archaeoglobus fulgidus]
Thermal stability: 90 °C (up to 90°) [Archaeoglobus fulgidus]
Purification: by Q-sepharose column, DEAE-Sepharose column, Bioprep SE 1000/17 and UNO S1 column chromatography [Archaeoglobus fulgidus]
Application: biotechnology (Archaeoglobus fulgidus utilizes an unusual pathway of starch degradation involving cyclodextrins as intermediates, extracellular cyclodextrins are transported into the cell and linearized via a CDase) [Archaeoglobus fulgidus]
Names used: CDase [Archaeoglobus fulgidus]; cyclodextrinase [Archaeoglobus fulgidus]; cyclomaltodextrinase [Archaeoglobus fulgidus]

Lunina, N.A.; Agafonova, E.V.; Chekanovskaya, L.A.; Dvortsov, I.A.; Berezina, O.V.; Shedova, E.N.; Kostrov, S.V.; Velikodvorskaya, G.A. Co-expression of the Thermotoga neapolitana aglB gene with an upstream 3-coding fragment of the malG gene improves enzymatic characteristics of recombinant AglB cyclomaltodextrinase (2007), Protein Expr. Purif., 54, 18-23.
Organisms: Thermotoga neapolitana
Substrates and products: alpha-cyclodextrin + H2O -> maltooligosaccharides (product: maltohexaose, maltoheptaose, maltooctaose); beta-cyclodextrin + H2O -> maltooligosaccharides (product: maltohexaose, maltoheptaose, maltooctaose); cyclomaltodextrin + H2O -> linear maltodextrin; gamma-cyclodextrin + H2O -> maltooligosaccharides (preferred substrate; product: maltohexaose, maltoheptaose, maltooctaose); p-nitrophenyl-D-maltopentaoside + H2O -> p-nitrophenol + maltopentaose
Activators (+): EDTA (at 5 mM for isoenzyme ag1B* and ag1B(1Met), no activity against ag1B(2Met))
KM: 0.23 mM for p-nitrophenyl-D-maltopentaoside (isoenzyme ag1B*); 0.27 mM for p-nitrophenyl-D-maltopentaoside (isoenzyme ag1B(1Met)); 1.72 mM for p-nitrophenyl-D-maltopentaoside (isoenzyme ag1B(2Met)); 3.6 mM for beta-cyclodextrin (isoenzyme ag1B(1Met)); 3.9 mM for beta-cyclodextrin (isoenzyme ag1B*); 6.06 mM for beta-cyclodextrin (isoenzyme ag1B(2Met))
Specific activity: 3.1 µmol/min/mg (isoenzyme aglB(2Met) after purification, beta-cyclodextrin as substrate); 22.4 µmol/min/mg (isoenzyme aglB(1Met) after purification, beta-cyclodextrin as substrate); 22.8 µmol/min/mg (isoenzyme aglB* after purification, beta-cyclodextrin as substrate)
Subunits: octamer (8 * 55000, aglB*); oligomer (aglB(2Met) higher aggregated); tetramer (4 * 55000, aglB*)
Molecular weight: 55000 Da (SDS-PAGE, aglB*)
pH optimum: 6.5
Temperature optimum: 85 °C
Thermal stability: 90 °C (half-inactivation time of AglB(2Met) at 90°C is 5 min, for AglB* and AglB(1Met) 3 h)
Cloning: overexpression in Escherichia coli, three expression vectors are constructed, aglB gene linked to an upstream 90-bp 30-terminal region of the malG gene with the stop codon overlapping with the start codon of aglB, aglB with two tandem potential start codons and ag1B with only one start codon
Purification: by DEAE-Toyopearl chromatography and ultrafiltration
Names used: AglB; CDase; cyclodextrinase; cyclomaltodextrinase

Nakagawa, Y.; Saburi, W.; Takada, M.; Hatada, Y.; Horikoshi, K. Gene cloning and enzymatic characteristics of a novel gamma-cyclodextrin-specific cyclodextrinase from alkalophilic Bacillus clarkii 7364 (2008), Biochim. Biophys. Acta, 1784, 2004-2011.
Organisms: Evansella clarkii, Evansella clarkii 7364
Protein: cda (B9A1J7) (7364) [Evansella clarkii, Evansella clarkii 7364]
Substrates and products: gamma-cyclodextrin + H2O -> maltooctaose + ? (cyclodextrinase rapidly hydrolyzes only gamma-cyclodextrinase, whereas it slowly hydrolyzes alpha- and beta-cyclodextrinase, maltooctaose, amylose, amylopectin and soluble starch. The hydrolysis activities toward these substrates are less than 4% of that toward gamma-cyclodextrinase. Pullulan and glycogen are hardly hydrolyzed. Cyclodextrinase is a CDase that has high specificity for only gamma-cyclodextrinase) [Evansella clarkii, Evansella clarkii 7364]; maltooctaose + H2O -> maltohexaose + maltose (product: small amounts of maltotriose, maltotetraose and maltopentaose are also observed) [Evansella clarkii, Evansella clarkii 7364]
KM: 0.008 mM for gamma-cyclodextrin [Evansella clarkii]; 0.067 mM for maltooctaose [Evansella clarkii]
kcat: 0.03 s-1 for maltooctaose [Evansella clarkii]; 3100 s-1 for gamma-cyclodextrin [Evansella clarkii]
Specific activity: Cda rapidly hydrolyzes only gamma-cyclodextrinase, whereas it slowly hydrolyzes alpha- and beta-cyclodextrinase, maltooctaose, amylose, amylopectin and soluble starch. The hydrolysis activities toward these substrates are less than 4% of that toward gamma-cyclodextrinase. Pullulan and glycogen are hardly hydrolyzed. Cda is a CDase that has high specificity for only gamma-cyclodextrinase [Evansella clarkii]
Subunits: dodecamer (12 * 77800) [Evansella clarkii]
Molecular weight: 77800 Da (calculated) [Evansella clarkii]; 979000 Da (gel filtration chromatography) [Evansella clarkii]
pH optimum: 8.5 [Evansella clarkii]
Temperature optimum: 30 °C [Evansella clarkii]
Stability: more than 90% of the enzyme activity remains in the pH range of 8.0-10.0 and at 4°C in the absence of CaCl2 after pH and temperature treatments, respectively. Cda is efficiently stabilized by CaCl2. In the presence of CaCl2. Cda is stable in the pH range of 7.0-10.5 and at temperatures below 30°C. [Evansella clarkii]
Cloning: expression in Escherichia coli BL21 (DE3) [Evansella clarkii]
Purification: Ni-chelating chromatography [Evansella clarkii]
Names used: CDA [Evansella clarkii]; CDase [Evansella clarkii]; cyclodextrinase [Evansella clarkii]

Buedenbender, S.; Schulz, G.E. Structural base for enzymatic cyclodextrin hydrolysis (2009), J. Mol. Biol., 385, 606-617.
Organisms: Flavobacterium sp. 92
Protein: cdase (Q8KKG0)
Substrates and products: alpha-cyclodextrin + H2O -> ?; beta-cyclodextrin + H2O -> ?; gamma-cyclodextrin + H2O -> ?
KM: 2.2 mM for gamma-cyclodextrin (wild-type); 2.9 mM for beta-cyclodextrin (wild-type); 4.1 mM for alpha-cyclodextrin (wild-type)
kcat: 17.4 s-1 for gamma-cyclodextrin (wild-type); 26.5 s-1 for beta-cyclodextrin (wild-type); 40.9 s-1 for alpha-cyclodextrin (wild-type)
Specific activity: 36.1 µmol/min/mg (wild-type, alpha-cyclodextrin)
Variants: E340Q (The active center mutant E340Q yields as much purified protein as the wild-type, and shows a residual, though very low, activity for alpha-cyclomaltodextrinase as derived from the crystal structure analysis); G523R (molucular weight 182000, does not show a clear dimer mass); the double mutant T49P-G523R does not show a clear monomer mass; R464A (Arg464 is suggested to chaperone the substrates to the active center of the same enzyme subunit); R464S (Arg464 is suggested to chaperone the substrates to the active center of the same enzyme subunit); T49P (molucular weight 132000, mutant T49P, which causes the dissociation of the tetrameric wild-type FspCMD to the tight dimers, reduces the activity to less than 50% with a particularly strong reduction for beta-cyclomaltodextrinase and gamma-cyclomaltodextrinase)
Subunits: tetramer (a loose dimer of tight dimers)
Molecular weight: 132000 Da (mutant enzyme T49P); 138000 Da (double mutant T49P-G523R); 182000 Da (mutant enzyme G523R); 209000 Da (wild-type, size-exclusion chromatography)
Crystal structure: mutant E340Q alpha-cyclodextrin complex, 0.1 M HEPES, 3.8 M NaCl, 3 mM CaCl2, pH 7.5, vapor diffusion, hanging drop, temperature 20°C, X-ray diffraction structure determination and analysis at 2.65 A resolution, space group H 3 2, T79P contact mutant, 0.1 M Tris, 17% PEG1500, pH 8.75, vapor diffusion, hanging drop, temperature 20°C, X-ray diffraction structure determination and analysis at 1.71 A resolution, space group P 21 21 2, mutant T49P, E340Q alpha-cyclodextrin complex, 0.1 M Tris, 17% PEG1500, pH 8.75, vapor diffusion, hanging drop, temperature 20°C, X-ray diffraction structure determination and analysis at 1.65 A resolution, space group P 21 21 2, mutant T49P, E340Q beta-cyclodextrin complex, resolution 1.69 A, mutant T49P, E340Q gamma-cyclodextrin complex, resolution 1.77 A
Cloning: expression in Escherichia coli BL21 (DE3)
Purification: ion-exchange chromatography
Names used: CMD; cyclomaltodextrinase; FspCMD